# ASH1L
Organism: Homo sapiens
Identifier: Q9NR48
Protein name: Histone-lysine N-methyltransferase ASH1L

Regulation collected from pathway and interaction resources:
MYC (Myc proto-oncogene protein) activates ASH1L [SPIKE; PMID 17093053]
AR (Androgen receptor) regulates transcription of ASH1L [HTRIdb; PMID 20610535]
FOXP3 (Forkhead box protein P3) regulates transcription of ASH1L [HTRIdb; PMID 20554955]
NEUROG3 (Neurogenin-3) represses transcription of ASH1L [SIGNOR; PMID 19028584]
Binding partners, no direction known: SMAD7 [HPRD, SPIKE; PMID 15231748]

Intercellular roles and location: intracellular, receptor, tight junction